Relations of Homo sapiens NUP62CL in Comparative Toxicogenomics Database, through Pathway Commons
Gene-to-gene relations here were derived automatically, often by joining two papers through a shared chemical. They need not mean that one gene acts on the other.

NUP62CL has its expression controlled by NOG [PMID 27188386].
NUP62CL is affected by Arsenic [PMID 21291286, 32525701]; Enterolactone [PMID 19167446]; aflatoxin B1 [PMID 20106945, 21632981, 30157460]; all-trans-retinoic acid [PMID 23724009]; benzo[a]pyrene [PMID 21632981, 27901495, 32234424]; cadmium atom [PMID 24376830, 35301059]; calcitriol [PMID 16002434, 21592394]; carbamazepine [PMID 25979313]; cisplatin [PMID 27392435]; cobalt dichloride [PMID 19376846]; copper(II) sulfate [PMID 19549813]; coumestrol [PMID 19167446]; cyclosporin A [PMID 20106945, 25562108, 27989131]; dorsomorphin [PMID 27188386]; ethanol [PMID 28986285]; methotrexate [PMID 24449571]; p-chloromercuribenzoic acid [PMID 26272509, 27188386]; paracetamol [PMID 22230336, 26690555]; quercetin [PMID 21632981]; silicon dioxide [PMID 25351596]; sunitinib [PMID 31533062]; testosterone [PMID 21592394]; torcetrapib [PMID 23228038]; triclosan [PMID 30510588]; valproic acid [PMID 24383497, 24935251, 25979313, 26272509, 27188386, 28001369 and 1 more].
NUP62CL is affected by vorinostat [PMID 27188386].